A biochemical reaction

Equation
Apigenin 7-O-beta-D-glucoside + Malonyl-CoA <=> Apigenin 7-(6''-malonylglucoside) + CoA

Compounds
CoA (C00010, C21H36N7O16P3S)
Malonyl-CoA (C00083, C24H38N7O19P3S)
Apigenin 7-O-beta-D-glucoside (C04608, C21H20O10)
Apigenin 7-(6''-malonylglucoside) (C10020, C24H22O13)

Substrate-product pairs
CoA / Malonyl-CoA (RC00004)
Apigenin 7-O-beta-D-glucoside / Apigenin 7-(6''-malonylglucoside) (RC00041)

Name of this reaction: malonyl-CoA:flavone-7-O-beta-D-glucoside 6''-O-malonyltransferase
KEGG reaction R06821

Enzymes
isoflavone-7-O-beta-glucoside 6''-O-malonyltransferase (EC 2.3.1.115)

Comment
isoflavone-7-O-beta-glucoside 6''-O-malonyltransferase
